Katanin p60 ATPase-containing subunit A1 (gene KATNA1, UniProt O75449, HMDBP01164, locus 6q25.1); also called Katanin p60 subunit A1, p60 katanin

Organism: Homo sapiens
Type: enzyme
EC: 5.6.1.1
Location: Cytoplasm; Cytoplasm; Cytoplasm; cytoskeleton; cytoskeleton; centrosome; spindle pole
General function: Involved in nucleotide binding
Specific function: Catalytic subunit of a complex which severs microtubules in an ATP-dependent manner. Microtubule severing may promote rapid reorganization of cellular microtubule arrays and the release of microtubules from the centrosome following nucleation. Microtubule release from the mitotic spindle poles may allow depolymerization of the microtubule end proximal to the spindle pole, leading to poleward microtubule flux and poleward motion of chromosome. Microtubule release within the cell body of neurons may be required for their transport into neuronal processes by microtubule-dependent motor proteins. This transport is required for axonal growth (By similarity).
Domains: AAA; (PF00004), Vps4_C (PF09336)

Associated metabolites:
Adenosine triphosphate; ADP; Phosphate; Water

Gene Ontology:
Biological process: microtubule severing; microtubule bundle formation; interphase of mitotic cell cycle; cytoplasmic microtubule organization; negative regulation of neuron projection development; protein localization; mitosis; cell division; neuron migration
Cellular component: growth cone; plasma membrane; nucleus; lipid particle; axon; neuronal cell body; centrosome; microtubule; spindle pole
Function: binding; nucleotide binding; catalytic activity; hydrolase activity; nucleoside binding; purine nucleoside binding; adenyl nucleotide binding; adenyl ribonucleotide binding; atp binding; hydrolase activity, acting on acid anhydrides, in phosphorus-containing anhydrides; pyrophosphatase activity; nucleoside-triphosphatase activity; hydrolase activity, acting on acid anhydrides
Molecular function: ATP binding; microtubule-severing ATPase activity; microtubule binding

References:
PMID 14574404, PMID 15489334, PMID 18669648, PMID 19413330, PMID 19007248, PMID 9658175, PMID 10751153, PMID 11870226